MNXR130542: glucuronosyltransferase

Reaction: UDP (MNXM1102128) + H(+) (MNXM1) + Glucuronosyletoposide (MNXM731910) = UDP-alpha-D-glucuronate (MNXM1104890) + etoposide (MNXM731656)
Mass and charge balanced.
Compounds:
- UDP (MNXM1102128; chebi:58223), C9H11N2O12P2, charge -3, SMILES O=C1C=CN([C@@H]2O[C@H](COP(=O)([O-])OP(=O)([O-])[O-])[C@@H](O)[C@H]2O)C(=O)N1
- H(+) (MNXM1; mnx:PROTON), H, charge 1, SMILES [H+]
- Glucuronosyletoposide (MNXM731910; sabiorkM:13318), C35H39O19, charge -1, SMILES COC1=CC([C@@H]2C3=CC4=C(C=C3[C@@H](OC3OC5COC(C)OC5C(O)C3O)[C@H]3COC(=O)[C@H]23)OCO4)=CC(OC)=C1O[C@@H]1O[C@H](C(=O)[O-])[C@@H](O)[C@H](O)[C@H]1O
- UDP-alpha-D-glucuronate (MNXM1104890; chebi:58052), C15H19N2O18P2, charge -3, SMILES O=C1C=CN([C@@H]2O[C@H](COP(=O)([O-])OP(=O)([O-])O[C@H]3O[C@H](C(=O)[O-])[C@@H](O)[C@H](O)[C@H]3O)[C@@H](O)[C@H]2O)C(=O)N1
- etoposide (MNXM731656; chebi:4911), C29H32O13, charge 0, SMILES COC1=CC([C@@H]2C3=CC4=C(C=C3[C@@H](O[C@@H]3O[C@@H]5CO[C@@H](C)O[C@H]5[C@H](O)[C@H]3O)[C@H]3COC(=O)[C@H]23)OCO4)=CC(OC)=C1O
EC numbers: 2.4.1.17 (glucuronosyltransferase)

The same reaction in each source database:
- SABIO-RK 11490: UDPglucuronate + Etoposide = UDP + Glucuronosyletoposide
